Curated chemical-gene interactions, Comparative Toxicogenomics Database
Organism: Danio rerio

The compound results in decreased expression of mRNA:
- efnb2a, kdr, mid1, runx2b, tbx1, ventx (PMID 33645740)

The compound results in decreased activity of protein:
- maoa (PMID 18767136)

Interactions in context:
- [nickel chloride results in increased abundance of the compound] which results in decreased activity of CAT protein (PMID 31708531)
- [the compound co-treated with Zinc] results in decreased expression of EFNB2 mRNA (PMID 33645740)
- [Copper co-treated with Arsenic co-treated with the compound co-treated with Manganese co-treated with Cadmium] results in increased expression of GATA4 mRNA (PMID 37418944)
- [Copper co-treated with Arsenic co-treated with the compound co-treated with Manganese co-treated with Cadmium] results in increased expression of KCNH2A mRNA (PMID 37418944)
- [Copper co-treated with Arsenic co-treated with the compound co-treated with Manganese co-treated with Cadmium] results in increased expression of KCNH6B mRNA (PMID 37418944)
- [Copper co-treated with Arsenic co-treated with the compound co-treated with Manganese co-treated with Cadmium] results in decreased expression of KCNQ1 mRNA (PMID 37418944)
- [the compound co-treated with Zinc] results in decreased expression of KDR mRNA (PMID 33645740)
- [Zinc co-treated with the compound] results in decreased expression of MID1 mRNA (PMID 33645740)
- [nickel chloride results in increased abundance of the compound] which results in increased expression of MT2 mRNA (PMID 31708531)
- [Copper co-treated with Arsenic co-treated with the compound co-treated with Manganese co-treated with Cadmium] results in increased expression of MYH6 mRNA (PMID 37418944)
- [Copper co-treated with Arsenic co-treated with the compound co-treated with Manganese co-treated with Cadmium] results in increased expression of NKX2.5 mRNA (PMID 37418944)
- [Copper co-treated with Arsenic co-treated with the compound co-treated with Manganese co-treated with Cadmium] results in increased expression of NPPA mRNA (PMID 37418944)
- [Copper co-treated with Arsenic co-treated with the compound co-treated with Manganese co-treated with Cadmium] results in decreased expression of SCN5LAB mRNA (PMID 37418944)
- [the compound co-treated with Zinc] results in decreased expression of TBX1 mRNA (PMID 33645740)
- [Copper co-treated with Arsenic co-treated with the compound co-treated with Manganese co-treated with Cadmium] results in increased expression of TBX20 mRNA (PMID 37418944)

Effects on cell and tissue processes:
- the compound affects body morphogenesis, in Embryo, Nonmammalian (PMID 33645740)
- [Zinc co-treated with the compound] affects body morphogenesis, in Embryo, Nonmammalian (PMID 33645740)
- [Copper co-treated with Arsenic co-treated with the compound co-treated with Manganese co-treated with Cadmium] results in decreased heart contraction, in Embryo, Nonmammalian, Heart (PMID 37418944)
- [Copper co-treated with Arsenic co-treated with the compound co-treated with Manganese co-treated with Cadmium] affects heart development, in Embryo, Nonmammalian, Heart (PMID 37418944)
- [nickel chloride results in increased abundance of the compound] which results in decreased lipid biosynthetic process, in Liver (PMID 31708531)
- [nickel chloride results in increased abundance of the compound] which results in increased lipid catabolic process, in Intestines (PMID 31708531)
- [[nickel chloride results in increased abundance of the compound] which results in increased lipid catabolic process] which results in increased abundance of Malondialdehyde, in Intestines (PMID 31708531)
- the compound affects pericardium development, in Embryo, Nonmammalian (PMID 33645740)
- [Zinc co-treated with the compound] affects pericardium development, in Embryo, Nonmammalian (PMID 33645740)
- [nickel chloride results in increased abundance of the compound] which results in increased positive regulation of cell volume, in Gills (PMID 31708531)
- the compound affects spinal cord development, in Embryo, Nonmammalian (PMID 33645740)
- [Zinc co-treated with the compound] affects spinal cord development, in Embryo, Nonmammalian (PMID 33645740)
- [nickel chloride results in increased abundance of the compound] which results in decreased superoxide dismutase activity, in Intestines (PMID 31708531)
- [nickel chloride results in increased abundance of the compound] which results in decreased superoxide dismutase activity, in Liver (PMID 31708531)
- [nickel chloride results in increased abundance of the compound] which results in increased superoxide dismutase activity, in Skin (PMID 31708531)

Compound: Nickel (MeSH D009532)
